Reaction: CDP-choline + a 1,2-diacyl-sn-glycerol = CMP + a phosphatidylcholine
Mass and charge balanced.
Compounds:
- CDP-choline (MNXM1103046; chebi:58779), C14H25N4O11P2, charge -1, SMILES C[N+](C)(C)CCOP(=O)([O-])OP(=O)([O-])OC[C@H]1O[C@@H](N2C=CC(N)=NC2=O)[C@H](O)[C@@H]1O
- a 1,2-diacyl-sn-glycerol (MNXM738562; metacycM:DIACYLGLYCEROL), C5H6O5*2, charge 0, SMILES [*]C(=O)OC[C@H](CO)OC([*])=O
- CMP (MNXM1103302; chebi:60377), C9H12N3O8P, charge -2, SMILES NC1=NC(=O)N([C@@H]2O[C@H](COP(=O)([O-])[O-])[C@@H](O)[C@H]2O)C=C1
- a phosphatidylcholine (MNXM726688; metacycM:PHOSPHATIDYLCHOLINE), C10H19NO8P*2, charge 1, SMILES [*]C(=O)OC[C@H](COP(=O)(O)OCC[N+](C)(C)C)OC([*])=O

The same reaction in each source database:
- MetaCyc: a 1,2-diacyl-sn-glycerol + CDP-choline <=> a phosphatidylcholine + CMP + H+

Names: diacylglycerol cholinephosphotransferase
EC numbers: 2.7.8.2 (diacylglycerol cholinephosphotransferase)
Source identifiers: MetaCyc RXN-5781
MetaNetX MNXR147238
